probable transcriptional regulator (PA3845)

Organism: Pseudomonas aeruginosa PAO1
Location: Cytoplasmic
General function: regulation of transcription, DNA-templated
Specific function: sequence-specific DNA binding transcription factor activity

Gene Ontology
Function: sequence-specific DNA binding transcription factor activity
Process: regulation of transcription, DNA-templated